A KEGG ortholog group

[Pathways]
  cGMP-PKG signaling pathway (map04022)
  Vascular smooth muscle contraction (map04270)
  Insulin secretion (map04911)

[Functional classification]
  KEGG Orthology (KO) > Brite Hierarchies > Protein families: signaling and cellular processes > Ion channels
  Ion channels > Voltage-gated cation channels > Potassium channel, calcium- and sodium-activated (KCa/KNa)

The ortholog described above: potassium large conductance calcium-activated channel subfamily M alpha member 3
KEGG ortholog K05274
Symbol: KCNMA3, KCNU1, KCA5.1

[Genes in model organisms]
  Homo sapiens (human): KCNU1
  Mus musculus (house mouse): Kcnu1
  Rattus norvegicus (rat): Kcnu1

[Cross-references]
  GO: 0015269
  TC: 1.A.1.3.5

[References]
  Zhang X et al. Slo3 K+ channels: voltage and pH dependence of macroscopic currents. J Gen Physiol 128:317-36 (2006) doi:10.1085/jgp.200609552
